Polyneuropathy, Motor
Organism: Homo sapiens
Source: DisGeNet, disease

Members (3):
1. EPO, PNPLA6, SCP2